Reaction: NAD+ + D-glycero-L-allo-Heptitol <-> NADH + H+ + D-allo-2-Heptulose (SABIO-RK)

Ovis aries: L-iditol 2-dehydrogenase (EC 1.1.1.14), SORD (P07846). Source: Substrate specificity of sheep liver sorbitol dehydrogenase (PMID 9461546).
  D-glycero-L-allo-Heptitol + NAD+ => D-allo-2-Heptulose + NADH + H+; tissue liver; pH 7.4, 23.5 °C; kcat 0.1 s^-1, concentration(D-glycero-L-allo-Heptitol) 0.016 to 0.4 M, kcat/Km(D-glycero-L-allo-Heptitol) 1200 M^-1 s^-1, Km(D-glycero-L-allo-Heptitol) 0.082 M, concentration(NAD+) 0.001 M
  D-glycero-L-allo-Heptitol + NAD+ => H+ + NADH + D-allo-2-Heptulose; tissue liver; pH 9.9, 23.5 °C; kcat 0.2 s^-1, Km(D-glycero-L-allo-Heptitol) 0.045 M, concentration(NAD+) 0.001 M, kcat/Km(D-glycero-L-allo-Heptitol) 4400 M^-1 s^-1, concentration(D-glycero-L-allo-Heptitol) 0.009 to 0.225 M